Lipoprotein biosynthesis (diacylglyceryl transfer) in Neisseria gonorrhoeae (strain NCCP11945)

Class: Protein modification

Member: Phosphatidylglycerol--prolipoprotein diacylglyceryl transferase, gene lgt (NGK_0962), UniProt B4RLF2, EC 2.5.1.145
  L-cysteinyl-[prolipoprotein] + a 1,2-diacyl-sn-glycero-3-phospho-(1'-sn-glycerol) = an S-1,2-diacyl-sn-glyceryl-L-cysteinyl-[prolipoprotein] + sn-glycerol 1-phosphate + H(+) [RHEA:56712]
  Location: Cell inner membrane; Multi-pass membrane protein
  Evidence for the pathway: by sequence model
